Organism: Homo sapiens
Source: DisGeNet, disease

Members (6):
1. ASPN, CILP, COL11A1, COL9A2, COL9A3, THBS2

Category: Intervertebral disc disorder